EC 1.1.1.444: sulfofucose 1-dehydrogenase (BRENDA)
Reaction: sulfofucose + NAD+ = 6-deoxy-6-sulfo-D-galactono-1,5-lactone + NADH + H+
Class: Oxidoreductases > Acting on the CH-OH group of donors > With NAD+ or NADP+ as acceptor
Synonyms: SfcH, sulfofucose dehydrogenase